VER-3323
Type: synthetic organic

Targets:
5-HT2A receptor [HTR2A] (agonist, full agonist; pKi 6.4; human; PMID 15322733)
5-HT2B receptor [HTR2B] (agonist, full agonist; pKi 7.5; human; PMID 15322733)
5-HT2C receptor [HTR2C] (agonist, full agonist; pKi 8.2; human; PMID 15322733)